EC 2.1.1.B83: 7'-O-demethylcephaeline 6',7'-dimethyltransferase (BRENDA)
Reaction: 2 S-adenosyl-L-methionine +
Synonyms: 7'-O-demethylcephaeline O-dimethyltransferase, 7'-O-demethylcephaeline/cephaeline 6',7'-methyltransferase, Ci6'/7'OMT, CiOMT1
MetaCyc pathways: emetine biosynthesis

Protein in Carapichea ipecacuanha: OMT (E7FL15) [Cheong 2011]
Reaction and mechanism in Carapichea ipecacuanha: 2 S-adenosyl-L-methionine + 7'-O-demethylcephaeline = 2 S-adenosyl-L-homocysteine + emetine (overall reaction) [Cheong 2011]; S-adenosyl-L-methionine + 7'-O-demethylcephaeline = S-adenosyl-L-homocysteine + cephaeline ((1a)) [Cheong 2011]; S-adenosyl-L-methionine + cephaeline = S-adenosyl-L-homocysteine + emetine ((1b)) [Cheong 2011]
Natural substrates and products in Carapichea ipecacuanha: 2 S-adenosyl-L-methionine + 7'-O-demethylcephaeline -> 2 S-adenosyl-L-homocysteine + emetine (the enzyme is involved in biosynthesis of emetine) [Cheong 2011]
Substrates and products in Carapichea ipecacuanha: 2 S-adenosyl-L-methionine + 7'-O-demethylcephaeline -> 2 S-adenosyl-L-homocysteine + emetine (the enzyme is involved in biosynthesis of emetine. Almost all of the 7'-O-demethylcephaeline is converted to cephaline within 2 min. Emetine the methylation product of cephaline is not observed, which indicates thatCiOMT1 does not use cephaline as a preferred substrate compared to 7'-O-demethylcephaeline. When all of the 7'-O-demethylcephaeline is converted to cephaline after 10 min, emetine is gradually produced from cephaline) [Cheong 2011]; S-adenosyl-L-methionine + 7'-O-demethylcephaeline -> S-adenosyl-L-homocysteine + cephaeline [Cheong 2011]; S-adenosyl-L-methionine + cephaeline -> 2 S-adenosyl-L-homocysteine + emetine [Cheong 2011]
Metals and ions in Carapichea ipecacuanha: CiOMT does not require divalent cations for activity. Ca2+ and Mg2+ have no effect on activity [Cheong 2011]
Inhibitors (-) in Carapichea ipecacuanha: Co2+ (5 mM, 53% inhibition) [Cheong 2011]; Mn2+ (5 mM, 31% inhibition) [Cheong 2011]; EDTA has no effect on activity, negligibly inhibited by iodoacetamide [Cheong 2011]; Ni2+ (5 mM, 83% inhibition) [Cheong 2011]; Zn2+ (5 mM, 90% inhibition) [Cheong 2011]
KM in Carapichea ipecacuanha: 0.068 mM for cephaeline (pH 6.8, 30°C) [Cheong 2011]; 0.097 mM for S-adenosyl-L-methionine (pH 6.8, 30°C) [Cheong 2011]
Source tissue in Carapichea ipecacuanha: adventitious root culture [Cheong 2011]
Subunits in Carapichea ipecacuanha: x * 40000, SDS-PAGE [Cheong 2011]
Molecular weight in Carapichea ipecacuanha: 40000 Da (x * 40000, SDS-PAGE) [Cheong 2011]
pH optimum in Carapichea ipecacuanha: 6.8 (cephaline as substrate) [Cheong 2011]
Temperature optimum in Carapichea ipecacuanha: 30 °C (assay at) [Cheong 2011]
Cloning in Carapichea ipecacuanha: expression in Escherichia coli [Cheong 2011]
Names used in Carapichea ipecacuanha: 7'-O-demethylcephaeline O-dimethyltransferase [Cheong 2011]; 7'-O-demethylcephaeline/cephaeline 6',7'-methyltransferase [Cheong 2011]; Ci6'/7'OMT [Cheong 2011]; CiOMT1 [Cheong 2011]

References:
[Cheong 2011] Cheong, B.E.; Takemura, T.; Yoshimatsu, K.; Sato, F. Molecular cloning of an O-methyltransferase from adventitious roots of Carapichea ipecacuanha (2011), Biosci. Biotechnol. Biochem., 75, 107-113.